Tetrahydrobiopterin (BH4) synthesis, recycling, salvage and regulation

Organism: Homo sapiens
Source: Reactome R-HSA-1474151; GO: tetrahydrobiopterin metabolic process (GO:0046146)

Tetrahydrobiopterin (BH4) is an essential co-factor for the aromatic amino acid hydroxylases and glycerol ether monooxygenase and it regulates nitric oxide synthase (NOS) activity. Inherited BH4 deficiency leads to hyperphenylalaninemia, and dopamine and neurotransmitter deficiency in the brain. BH4 maintains enzymatic coupling to L-arginine oxidation to produce NO. Oxidation of BH4 to BH2 results in NOS uncoupling, resulting in superoxide (O2.-) formation rather than NO. Superoxide rapidly reacts with NO to produce peroxynitrite which can further uncouple NOS.
These reactive oxygen species (superoxide and peroxynitrite) can contribute to increased oxidative stress in the endothelium leading to atherosclerosis and hypertension (Thony et al. 2000, Crabtree and Channon 2011,Schulz et al. 2008, Schmidt and Alp 2007). The synthesis, recycling and effects of BH4 are shown here. Three enzymes are required for the de novo biosynthesis of BH4 and two enzymes for the recycling of BH4.
References, PMID: 10727395, 17555404, 21550412, 18321209

Parent pathway: Metabolism of cofactors

Steps, following the curated links (steps without a link are placed after those that make their inputs):

Step 1: GCHFR binds to GCH1 and negatively regulates its activity
Equation: GCH1 decamer + 2 GCHFR pentamer -> 2GCHFR:GCH1
Compartment: cytosol
Catalysed by: GCHFR pentamer, enzyme inhibitor activity
High levels of the end product, BH4, negatively regulate GCH1 via GTP cyclohydrolase 1 feedback regulatory protein (GCHFR). BH4-dependant GCHFR in the form of a homopentamer complexes with the decameric GCH1 enzyme in the ratio 2:1 to inactivate it. L-phenylalanine reverses this inhibition. These regulatory steps control the biosynthesis of BH4. (Swick & Kapatos 2006, Chavan et al. 2006, Harada et al. 1993).
Where:
  GCH1 decamer = complex of 5 GCH1 dimer
  GCH1 dimer = complex of 2 GCH1
  GCHFR pentamer = complex of 5 GCHFR
  2GCHFR:GCH1 = complex of GCH1 decamer, 2 GCHFR pentamer
References, PMID: 16778797, 16696853, 8502995

Step 2: GCH1 reduces GTP to dihydroneopterin triphosphate
Equation: GTP + H2O -> DHNTP + HCOOH
Compartment: cytosol
Catalysed by: GCH1 decamer, GTP cyclohydrolase I activity (EC 3.5.4.16)
Activators (+): L-Phe
Inhibitors (-): BH4 | 2GCHFR:GCH1
The first and rate-limiting enzyme in tetrahydrobiopterin de novo biosynthesis is GTP cyclohydrolase I (GCH1, GTPCHI). Three different isoforms are produced but only isoform 1 is functionally active (Gütlich et al. 1994). GCH1 is functional as a homodecamer. First, a monomer of GCH1 forms a dimer. Then five dimers arrange into a ring-like structure to form the homodecamer (Nar et al. 1995).
Where:
  DHNTP = 7,8-dihydroneopterin 3'-triphosphate(4-)
  HCOOH = formate
  BH4 = sapropterin
  L-Phe = L-phenylalanine zwitterion
References, PMID: 8068008, 7663943
Leads to: step 4

Step 3: PTPS is phosphorylated by cGMP-dependant protein kinase II
Equation: 6 ATP + PTPS hexamer -> 6 ADP + p-PTPS hexamer
Compartment: cytosol
Catalysed by: PRKG2, cGMP-dependent protein kinase activity (EC 2.7.11.12)
6-pyruvoyl tetrahydrobiopterin synthase (PTPS) requires phosphorylation on Ser-19 for enzyme activity (Scherer-Oppliger et al. 1999).
Where:
  PTPS hexamer = complex of 6 PTS
  p-PTPS hexamer = complex of 6 p-S19-PTS, 6 Zn2+
  p-S19-PTS: with O-phospho-L-serine at 19
References, PMID: 10531334
Leads to: step 4

Step 4: DHNTP is dephosphorylated by PTPS to PTHP
Equation: DHNTP -> PPP + PTHP
Compartment: cytosol
Catalysed by: p-PTPS hexamer, 6-pyruvoyltetrahydropterin synthase activity (EC 4.2.3.12)
6-pyruvoyl tetrahydrobiopterin synthase (PTPS) (Takikawa et al. 1986) catalyses the second step in BH4 biosynthesis, the dephosphorylation of DHNTP to 6-pyruvoyl-tetrahydropterin (PTHP). PTPS is believed to function as a homohexamer (Nar et al. 1994, Bürgisser et al. 1994) and has a requirement for Zn2+ (one Zn2+ ion bound per subunit) and Mg2+ ions for activity (Bürgisser et al. 1995). The phosphorylation of Ser-19 is an essential modification for enzyme activity (Scherer-Oppliger et al. 1999).
Where:
  PPP = triphosphate ion
  PTHP = dyspropterin
References, PMID: 8307017, 7563095, 10531334, 8137809, 3536512
Leads to: step 7

Step 5: Unknown sepiapterin synthase transforms PTHP to sepiapterin
Equation: PTHP -> sepiapterin
Compartment: cytosol
Catalysed by: sepiapterin synthase, oxidoreductase activity (EC 1)
In an alternative salvage pathway for BH4 synthesis, dyspropterin (PTHP) may be transformed to sepiapterin, possibly non-enzymatically or by an unknown sepiapterin synthase enzyme (Crabtree & Channon 2011).
Where:
  sepiapterin = L-sepiapterin
References, PMID: 21550412

Step 6: Sepiapterin reductase (SPR) is phosphorylated by Ca2+/calmodulin-dependent protein kinase II
Equation: 2 ATP + SPR dimer -> p-SPR dimer + 2 ADP
Compartment: cytosol
Catalysed by: PRKG2, cGMP-dependent protein kinase activity (EC 2.7.11.12)
To become active, sepiapterin reductase (SPR) must first be phosphorylated (serine 213 in humans) by Ca2+/calmodulin-dependent protein kinase II (Fujimoto et al. 2002, Katoh et al. 1994).
Where:
  SPR dimer = complex of 2 SPR
  p-SPR dimer = complex of 2 p-S213-SPR
  p-S213-SPR: with O-phospho-L-serine at 213
References, PMID: 11825621, 8137944
Leads to: step 7

Step 7: PTHP is reduced to BH4 by sepiapterin reductase (SPR)
Equation: 2 NADPH + PTHP -> BH4 + 2 NADP+
Compartment: cytosol
Catalysed by: p-SPR dimer, sepiapterin reductase (NADP+) activity (EC 1.1.1.153)
Sepiapterin reductase (SPR) (Ichinose et al. 1991) reduces DHNTP to tetrahydrobiopterin (BH4).
References, PMID: 1883349
Leads to: step 12, step 8

Step 8: BH4 is oxidised to the BH3 radical during the eNOS catalytic cycle
Equation: BH4 -> e- + BH3.
Compartment: cytosol
BH4 donates an electron to the eNOS catalytic cycle and is oxidised to the BH3 radical (BH3.-) (Berka et al. 2004).
Where:
  e- = electron
  BH3. = 5,6,7,8-tetrahydrobiopterin radical cation
References, PMID: 15476407
Leads to: step 10, step 11, step 9

Step 9: Ferrous iron reduces the BH3 radical back to BH4
Equation: BH3. + Fe2+ -> BH4 + Fe3+
Compartment: cytosol
Heme iron from the oxygenase domain of eNOS can reduce the BH3 radical back to BH4, with itself being oxidised from the ferrous (Fe2+) back to the ferric (Fe3+) form (Berka et al. 2004).
References, PMID: 15476407
Leads to: step 12, step 8, step 7

Step 10: Ascorbate can reduce the BH3 radical back to BH4
Equation: AscH- + BH3. -> BH4 + Asc.-
Compartment: cytosol
Ascorbate (AscH-) can reduce the BH3 radical back to BH4, thereby maintaining BH4 levels (Baker et al. 2001, Patel et al. 2002, Kuzkaya et al. 2003).
Where:
  AscH- = L-ascorbate
  Asc.- = monodehydro-L-ascorbate(1-)
References, PMID: 11243424, 12692136, 11827745
Leads to: step 12, step 8

Step 11: The BH3 radical can decay to dihydrobiopterin (BH2)
Equation: BH3. -> q-BH2
Compartment: cytosol
BH4 oxidation results in the radical BH3. which decays to 7,8-dihydrobiopterin (BH2) (Milstien & Katusic, 1999).
Where:
  q-BH2 = L-erythro-7,8-dihydrobiopterin
References, PMID: 10512739
Leads to: step 15

Step 12: Peroxynitrite can oxidise BH4 to the BH3 radical
Equation: ONOO- + BH4 -> BH3.
Compartment: cytosol
Peroxynitrite can oxidise BH4 to the BH3 radical, further reducing BH4 availability to couple eNOS activity and compounding the production of superoxide through uncoupled eNOS activity (Kuzkaya et al. 2003).
Where:
  ONOO- = peroxynitrite
References, PMID: 12692136
Follows, from another pathway: nitric oxide + superoxide => peroxynitrite (in eNOS activation)

Step 13: Salvage - Sepiapterin is reduced to q-BH2
Equation: NADPH + sepiapterin + H+ -> q-BH2 + NADP+
Compartment: cytosol
Catalysed by: p-SPR dimer, sepiapterin reductase (NADP+) activity (EC 1.1.1.153)
In the first of two salvage steps to maintain BH4 levels in the cell, sepiapterin is taken up by the cell and reduced by sepiapterin reductase (SRP) to form BH2 (Sawabe et al. 2008).
References, PMID: 18511317
Leads to: step 14, step 15

Step 14: Salvage - BH2 is reduced to BH4 by DHFR
Equation: NADPH + q-BH2 + H+ -> BH4 + NADP+
Compartment: cytosol
Catalysed by: DHFR dimer, dihydrofolate reductase activity (EC 1.5.1.3)
In the second salvage step, dihydrofolate reductase (DHFR) can regenerate BH4 from BH2, a process which increases the BH4:BH2 ratio providing BH4 for coupled eNOS production of NO. In mice cell lines, DHFR inhibition or knockdown diminishes the BH4:BH2 ratio and exacerbates eNOS uncoupling (Crabtree et al. 2009).
Where:
  DHFR dimer = complex of 2 DHFR
References, PMID: 19666465

Step 15: BH2 binding can lead to eNOS uncoupling
Equation: p-S1177-eNOS:CaM:HSP90:p-AKT1:BH4 [plasma membrane] + q-BH2 [cytosol] -> p-S1177-eNOS:CaM:HSP90:p-AKT1:BH2 [plasma membrane] + BH4 [cytosol]
Catalysed by: p-S1177-eNOS:CaM:HSP90:p-AKT1:BH4 [plasma membrane], tetrahydrobiopterin binding (active unit: 2xPalmC-MyrG-p-S1177-NOS3)
The oxidation product of BH4, 7,8-dihydrobiopterin (BH2), can compete with BH4 for binding to eNOS. This can lead to the uncoupling of eNOS and can result in the formation of reactive oxygen species (Vasquez-Vivar et al. 2002).
Where:
  p-S1177-eNOS:CaM:HSP90:p-AKT1:BH4 = complex of BH4, p-S1177-eNOS:CaM:HSP90:p-AKT1
  p-S1177-eNOS:CaM:HSP90:p-AKT1 = complex of p-T308,S473-AKT1, HSP90AA1(2-732), CALM1:4xCa2+, p-S1177-eNOS dimer
  p-T308,S473-AKT1: with O-phospho-L-threonine at 308, O-phospho-L-serine at 473
  CALM1:4xCa2+ = complex of 4 Ca2+, CALM1
  p-S1177-eNOS dimer = complex of 2 ferroheme, 2 FAD(3-), 2 2xPalmC-MyrG-p-S1177-NOS3, 2 FMN, 2 BH4, Zn2+
  ferroheme = ferroheme b(2-)
  2xPalmC-MyrG-p-S1177-NOS3: with O-phospho-L-serine at 1177, S-palmitoyl-L-cysteine at 15, S-palmitoyl-L-cysteine at 26, N-myristoylglycine at 2
  p-S1177-eNOS:CaM:HSP90:p-AKT1:BH2 = complex of p-T308,S473-AKT1, q-BH2, HSP90AA1(2-732), CALM1:4xCa2+, p-S1177-eNOS dimer
References, PMID: 11879202
Leads on, in another pathway, to: NADPH + 2 O2 => H(+) + NADP(+) + 2 superoxide (in eNOS activation)

Step 16: The cofactor BH4 is required for electron transfer in the eNOS catalytic cycle
Equation: BH4 [cytosol] + p-S1177-eNOS:CaM:HSP90:p-AKT1 [plasma membrane] -> p-S1177-eNOS:CaM:HSP90:p-AKT1:BH4 [plasma membrane]
Catalysed by: p-S1177-eNOS:CaM:HSP90:p-AKT1 [plasma membrane], tetrahydrobiopterin binding (active unit: 2xPalmC-MyrG-p-S1177-NOS3)
The cofactor tetrahydrobiopterin (BH4) ensures endothelial nitric oxide synthase (eNOS) couples electron transfer to L-arginine oxidation (Berka et al. 2004). During catalysis, electrons derived from NADPH transfer to the flavins FAD and FMN in the reductase domain of eNOS and then on to the ferric heme in the oxygenase domain of eNOS. BH4 can donate an electron to intermediates in this electron transfer and is oxidised in the process, forming the BH3 radical. This radical can be reduced back to BH4 by iron, completing the cycle and forming ferrous iron again. Heme reduction enables O2 binding and L-arginine oxidation to occur within the oxygenase domain (Stuehr et al. 2009).
References, PMID: 15476407, 19583767
Follows, from another pathway: AKT1 phosphorylates eNOS (in eNOS activation)
Leads on, in another pathway, to: NO biosynthesis (in eNOS activation)

Genes (10): AKT1, CALM1, DHFR, GCH1, GCHFR, HSP90AA1, NOS3, PRKG2, PTS, SPR